Organism: Pseudomonas aeruginosa PAO1
Source: PAMDB

## Proteins
adenine deaminase (PA0148)

## Metabolites
Hypoxanthine; Deoxyribose 1-phosphate; Phosphate; Water; Ammonium; Adenine; Hydrogen Ion; Deoxyinosine; Deoxyguanosine; Deoxyadenosine; Acetaldehyde; Deoxyribose 5-phosphate; Guanine; D-Glyceraldehyde 3-phosphate

Pathway: purine deoxyribonucleosides degradation